OptFlux repository model iCyp752: phenylmercury acetate degradation
Organism: an organism that the file does not name
1 reaction and 1 gene.
The model file names no subsystems; reactions are grouped by the subsystem or pathway that their identifiers have in BiGG, VMH, KEGG or MetaCyc, so a group may be only a fragment of its pathway.

1. Hg:NADP+ oxidoreductase (rxn02021), EC 1.16.1.1
   NADP + Hg <-> H+ + NADPH + Hg2+  (cytosol)
   Genes: PCC8801_0936